Relations of Homo sapiens ZNF706 in Comparative Toxicogenomics Database, through Pathway Commons
Pathway Commons computed the links between genes from records about chemicals. Many just mean that two genes share a chemical or a treatment in the cited papers.

ZNF706 has its expression controlled by INS [PMID 28628672]; NOG [PMID 27188386].
ZNF706 is affected by 17beta-hydroxy-5alpha-androstan-3-one [PMID 29581250]; 3-isobutyl-1-methyl-7H-xanthine [PMID 28628672]; Arsenic [PMID 32525701]; CGP 52608 [PMID 28238834]; Resveratrol [PMID 23557933]; aflatoxin B1 [PMID 27153756]; all-trans-retinoic acid [PMID 33167477]; atrazine [PMID 22378314]; benzo[a]pyrene [PMID 20064835, 27901495]; bisphenol F [PMID 28628672]; butanal [PMID 26079696]; cisplatin [PMID 27392435]; copper(II) sulfate [PMID 19549813]; cyclosporin A [PMID 27989131]; dexamethasone [PMID 28628672]; dorsomorphin [PMID 27188386]; indometacin [PMID 28628672]; menadione [PMID 20044591]; methylmercury chloride [PMID 28001369]; pentanal [PMID 26079696]; trichostatin A [PMID 24935251, 26272509, 27188386]; valproic acid [PMID 23179753, 25979313, 29154799].
ZNF706 is in a complex with RORA.